Targeting glycosaminoglycans to influence embryonic stem cell fate
Small Molecule Antagonist of Cell Surface Glycosaminoglycans Restricts Mouse Embryonic Stem Cells in a Pluripotent State. Mia L. Huang, et al. Stem Cells. 2018 Jan;36(1):45-54. PMC6237099, F1

Targeting glycosaminoglycans to influence embryonic stem cell fate. Top: HS GAGs are required for FGF2-dependent induction of the MAPK pathway and neural differentiation in murine embryonic stem cells. Deactivation of HS GAGs disrupts MAPK signaling and inhibits differentiation. Bottom: Small molecule antagonists provide an attractive alternative to genetic and enzymatic methods for the attenuation of HS GAG activity. Abbreviation: ESC, embryonic stem cell; FGFR, FGF receptor; GAG, glycosaminoglycan; HS GAG, heparan sulfate glycosaminoglycan; MAPK, mitogen-activated protein kinase.

Possible Homo sapiens genes, matched automatically to the figure's text: MAPK10, MAPK3, MAPK8, MAPK1, FGFR4, FGFR2, MAPK11, MAPK14, FGF2, FGFRL1, FGFR3, MAPK9, MAPK12, FGFR1, MAPK13
